Ap2m1: innate immunity interactions
Curated in InnateDB. Organism: Mus musculus.

Ctla4 physically associates with Ap2m1 (physical association; Ctla4 DNA). coimmunoprecipitation, epithelial cell, embryonic kidney cell line, PMID 9256472
Ctla4 physically associates with Ap2m1 (physical association; Ctla4 DNA). pull down, epithelial cell, embryonic kidney cell line, PMID 9256472
Ctla4 physically associates with Ap2m1 (physical association; Ctla4 DNA). two hybrid, PMID 9256472
Eed physically associates with Ap2m1 (physical association). coimmunoprecipitation, stem cell, embryo, PMID 24457600